Caption: The mechanism of ΔCD2v/ΔMGF360-505R-ASFV inhibits apoptosis after infecting PAMs cells. After infection with PAMs, GZ201801-ASFV promotes the release of IL-1β to induce cell apoptosis. After ΔCD2v/ΔMGF360-505R-ASFV infection with PAMs, the activation of NF-κB pathway and IL-1β are significantly lower than GZ201801-ASFV. Therefore, the percentage of apoptosis induced by ΔCD2v/ΔMGF360-505R-ASFV infecting PAMs was significantly lower than in GZ201801-ASFV.
Paper: The African Swine Fever Virus with MGF360 and MGF505 Deleted Reduces the Apoptosis of Porcine Alveolar Macrophages by Inhibiting the NF-κB Signaling Pathway and Interleukin-1β. Qi Gao, et al. Vaccines (Basel). 2021 Nov;9(11):1371. PMC8622997, F7
Pathway figure: African Swine Fever Virus with MGF360 and MGF505 Deleted Reduces the Apoptosis of Porcine Alveolar Macrophages by Inhibiting the NFKB Signaling Pathway and Interleukin-1B
